Revolutionizing cancer treatment: The multifaceted role of graphene oxide in modern oncology
Revolutionizing cancer treatment: The multifaceted role of graphene oxide in modern oncology. Yutong Wu, et al. Bioeng Transl Med. 2026 Jan;11(1). PMC12821228, F1

GO exerts potent antitumor effects through multimodal cellular damage: (1) Cell membrane disruption via direct physical insertion, electrostatic interactions or lipid peroxidation, compromising membrane integrity; (2) Lysosomal damage through destabilization of lysosomal membranes, increasing NOX family, H+ leakage and lysosome‐dependent cell death; (3) Mitochondrial dysfunction by inducing membrane potential collapse, ROS overproduction, and cytochrome c‐mediated apoptosis, upregulation of AMP activate AMPK pathway which further destroy Lysosome; (4) Cytoskeletal disruption by inhibiting filament bundling and disaggregating microtubes. These synergistic mechanisms collectively promote tumor cell death
